Transport systems of one family in the Transporter Classification Database (Recognized transporters of unknown biochemical mechanism).

Putative lantibiotic (NAI-107) immunity exporter, MlbJ (247 aas; 6 TMSs)/Q (lipoprotein of 141 aas). Distinct immunity determinants are: the ABC transporter MlbYZ, and acting cooperatively, the transmembrane protein, MlbJ, and the lipoprotein, MlbQ. NMR structural analysis of MlbQ revealed a hydrophobic surface patch which was proposed to bind the cognate lantibiotic (Pozzi et al. 2015).
  Example: MlbJQ of Microbispora sp. ATCC PTA-5024 MlbJ (membrane protein of 6 TMSs) MlbQ (lipoprotein of 141 aas and 1 TMS) [Actinobacteria]
  Substrates: lantibiotic
  Proteins: W2EQW9 - Uncharacterized protein - Microbispora sp. ATCC PTA-5024 - 6 TMS; W2EQT0 - Putative lipoprotein - Microbispora sp. ATCC PTA-5024 - 1 TMS
  Structures: 2MVO, 6QFP

Uncharacterized protein of 209 aas and 6 TMSs
  Example: UP of Nocardia brasiliensis [Actinobacteria]
  Protein: K0EQI6 - Uncharacterized protein - Nocardia brasiliensis ATCC 700358 - 6 TMS

Uncharacterized pair of homologous proteins of 233 and 251 aas, encoded by adjacent genes, both with 6 TMSs. Adjacent to these two genes are an apparent ABC transporter with TC# 3.A.1.148.4. This family may also be an ABC exporter, but the ATPase is not encided by an adjacent gene and has not been identified.
  Example: UPs of Streptosporangium roseum [Actinobacteria]
  Proteins: D2BBE5 - Uncharacterized protein - Streptosporangium roseum (strain ATCC 12428 / DSM 43021 / JCM 3005 / NI 9100) - 6 TMS; D2BBE6 - Uncharacterized protein - Streptosporangium roseum (strain ATCC 12428 / DSM 43021 / JCM 3005 / NI 9100) - 6 TMS

Uncharacterized protein of 274 aas and 6 TMSs in a 2 + 2 + 2 TMS arrangement.
  Example: UP of Nocardia amikacinitolerans
  Protein: WP_067787613.1 - Length: - Nocardia amikacinitolerans

Name of this entry: The Putative MlbJ/Q Lantibiotic NAI-107 Immunity Protein (MLIP) Family (TC 9.A.12).